alpha-L-Rhamnopyranosyl-(1->2)-beta-D-galactopyranosyl-(1->2)-beta-D-glucuronopyranoside
KEGG compound C12082
Also called: beta-Fabatriose

[Properties]
* Formula: C18H30O16
* Exact mass: 502.1534
* Mol weight: 502.42

[Cross-references]
* PubChem: 14233
* ChEBI: 29712
* NIKKAJI: J2.780.250H
